SLC20A1 (Homo sapiens): relations recorded in Recon X
These relations were computed from reaction records, so a cited paper may support only one of the underlying steps.

SLC20A1 catalyses a step that follows the step catalysed by ATP1A1 [PMID 2078500, 2430951, 2477373, 2559024, 2838329, 8041748 and 28 more]; ATP1A2 [PMID 2078500, 2430951, 2477373, 2559024, 2838329, 8041748 and 28 more]; ATP1A3 [PMID 2078500, 2430951, 2477373, 2559024, 2838329, 8041748 and 28 more]; ATP1A4 [PMID 2078500, 2430951, 2477373, 2559024, 2838329, 8041748 and 28 more]; ATP1B1 [PMID 2078500, 2430951, 2477373, 2559024, 2838329, 8041748 and 28 more]; ATP1B2 [PMID 2078500, 2430951, 2477373, 2559024, 2838329, 8041748 and 28 more]; ATP1B3 [PMID 2078500, 2430951, 2477373, 2559024, 2838329, 8041748 and 28 more]; ATP1B4 [PMID 8815811, 8833915, 9159180, 10456317, 12750889, 12759754 and 1 more]; CLTRN [PMID 8815811, 12750889, 12759754, 12811560, 15632147, 18195088 and 3 more]; RRM1 [PMID 1324004, 2206910, 8815811, 12719981, 12750889, 12759754 and 6 more]; RRM2 [PMID 1324004, 2206910, 8815811, 12719981, 12750889, 12759754 and 6 more]; RRM2B [PMID 1324004, 2206910, 8815811, 12719981, 12750889, 12759754 and 6 more]; SLC10A2 [PMID 6469982, 7592981, 8132774, 8815811, 9109432, 12750889 and 4 more]; SLC12A1 [PMID 7629105, 8640224, 8815811, 10617769, 12657561, 12739168 and 3 more]; SLC12A3 [PMID 8528245, 8670281, 8812482, 8815811, 12739168, 12750889 and 2 more]; SLC13A1 [PMID 8815811, 10811962, 11161786, 12750889, 12759754, 12811560]; SLC13A2 [PMID 8815811, 8946005, 8967342, 12177002, 12445824, 12750889 and 2 more]; SLC13A3 [PMID 8815811, 10099705, 10794676, 12750889, 12759754, 12811560]; SLC13A4 [PMID 8815811, 10535998, 12750889, 12759754, 12811560, 15607730]; SLC13A5 [PMID 8815811, 8946005, 8967342, 12177002, 12445824, 12750889 and 2 more]; SLC1A1 [PMID 8815811, 12750889, 12759754, 12811560, 14530974]; SLC1A2 [PMID 8815811, 12750889, 12759754, 12811560, 14530974]; SLC1A4 [PMID 8815811, 11824937, 12750889, 12759754, 12811560, 14502423 and 1 more]; SLC1A5 [PMID 8815811, 12750889, 12759754, 12811560, 14530974]; SLC1A6 [PMID 8815811, 12750889, 12759754, 12811560, 14530974].
SLC20A1 catalyses a step that follows the step catalysed by SLC1A7 [PMID 8815811, 12750889, 12759754, 12811560, 14530974]; SLC22A5 [PMID 8815811, 10747860, 10891391, 10930503, 11133652, 11325958 and 5 more]; SLC23A1 [PMID 8815811, 10471399, 10556483, 10556521, 10631088, 11396616 and 6 more]; SLC24A2 [PMID 8041748, 8815811, 9478004, 10484410, 10662833, 11294880 and 6 more]; SLC24A3 [PMID 8041748, 8815811, 9478004, 10484410, 10662833, 11294880 and 6 more]; SLC25A20 [PMID 8815811, 10823827, 12750889, 12759754, 12811560]; SLC27A2 [PMID 8815811, 10479480, 12750889, 12759754, 12811560, 12856180 and 1 more]; SLC27A3 [PMID 8815811, 9878842, 12750889, 12759754, 12811560, 12856180 and 1 more]; SLC27A4 [PMID 8815811, 9878842, 12750889, 12759754, 12811560, 12856180 and 1 more]; SLC27A5 [PMID 8815811, 10479480, 12750889, 12759754, 12811560, 12856180 and 1 more]; SLC28A2 [PMID 8815811, 12750889, 12759754, 12811560, 12856181]; SLC28A3 [PMID 8815811, 12750889, 12759754, 12811560, 12856181]; SLC38A1 [PMID 1348489, 1376926, 7534987, 8815811, 8954799, 10391915 and 13 more]; SLC38A2 [PMID 1348489, 7534987, 8815811, 8954799, 10747860, 10891391 and 11 more]; SLC38A3 [PMID 8815811, 10823827, 12750889, 12759754, 12811560, 12845534 and 1 more]; SLC38A4 [PMID 1348489, 1376926, 7534987, 8815811, 8954799, 10391915 and 13 more]; SLC38A5 [PMID 8815811, 10823827, 12750889, 12759754, 12811560, 12845534 and 1 more]; SLC3A1 [PMID 8815811, 12750889, 12759754, 12811560, 14770310]; SLC3A2 [PMID 1348489, 1376926, 7534987, 8815811, 8954799, 10391915 and 13 more]; SLC4A10 [PMID 8815811, 12750889, 12759754, 12811560, 14722772]; SLC4A7 [PMID 2078500, 8288239, 8302848, 8327470, 8815811, 9235899 and 22 more]; SLC4A8 [PMID 8815811, 12750889, 12759754, 12811560, 14722772]; SLC5A1 [PMID 8815811, 12750889, 12759754, 12811560, 14642859, 20522896]; SLC5A10 [PMID 1372904, 1415574, 7537337, 7789985, 8282810, 8815811 and 7 more]; SLC5A11 [PMID 1372904, 7537337, 7789985, 8815811, 12039040, 12133831 and 5 more].
SLC20A1 catalyses a step that follows the step catalysed by SLC5A12 [PMID 1372904, 1415574, 7537337, 7789985, 8282810, 8815811 and 7 more]; SLC5A2 [PMID 1372904, 1415574, 7537337, 7789985, 8282810, 8815811 and 7 more]; SLC5A3 [PMID 1372904, 1415574, 7537337, 7789985, 8282810, 8815811 and 9 more]; SLC5A5 [PMID 8559252, 8806637, 8815811, 9341168, 10893432, 11034615 and 6 more]; SLC5A7 [PMID 8815811, 11027560, 11068039, 12675135, 12750889, 12759754 and 1 more]; SLC5A9 [PMID 1372904, 1415574, 7537337, 7789985, 8282810, 8815811 and 8 more]; SLC6A1 [PMID 8815811, 12719981, 12750889, 12759754, 12811560]; SLC6A11 [PMID 8815811, 12719981, 12750889, 12759754, 12811560]; SLC6A12 [PMID 8815811, 12719981, 12750889, 12759754, 12811560]; SLC6A13 [PMID 8815811, 12719981, 12750889, 12759754, 12811560]; SLC6A14 [PMID 1348489, 1376926, 7534987, 8815811, 8954799, 10391915 and 16 more]; SLC6A2 [PMID 8815811, 12719981, 12750889, 12759754, 12811560]; SLC6A20 [PMID 8815811, 12750889, 12759754, 12811560, 15632147, 18195088 and 3 more]; SLC6A3 [PMID 8815811, 12719981, 12750889, 12759754, 12811560]; SLC6A4 [PMID 8815811, 12719981, 12750889, 12759754, 12811560]; SLC6A5 [PMID 8815811, 12719981, 12750889, 12759754, 12811560]; SLC6A6 [PMID 1324004, 2206910, 8010975, 8815811, 12719981, 12750889 and 6 more]; SLC6A7 [PMID 8815811, 12719981, 12750889, 12759754, 12811560]; SLC6A8 [PMID 8815811, 12719981, 12750889, 12759754, 12811560]; SLC7A1 [PMID 1348489, 1376926, 7534987, 8815811, 8954799, 10391915 and 13 more]; SLC7A2 [PMID 1348489, 1376926, 7534987, 8815811, 8954799, 10391915 and 13 more]; SLC7A3 [PMID 1348489, 1376926, 7534987, 8815811, 8954799, 10391915 and 13 more]; SLC7A5 [PMID 8815811, 12750889, 12759754, 12811560, 14770309, 14770310]; SLC7A6 [PMID 8815811, 11546643, 12750889, 12759754, 12811560, 14770309 and 2 more]; SLC7A7 [PMID 8815811, 11546643, 12750889, 12759754, 12811560, 14770310 and 1 more].
SLC20A1 catalyses a step that follows the step catalysed by SLC8A2 [PMID 2484986, 8041748, 8815811, 12406570, 12750889, 12759754 and 2 more]; SLC9A1 [PMID 2536298, 2581505, 7631746, 8199403, 8595899, 8815811 and 5 more]; SLC9A2 [PMID 2536298, 2581505, 7631746, 8199403, 8595899, 8815811 and 5 more]; SLC9A3 [PMID 2536298, 2581505, 7631746, 8199403, 8595899, 8815811 and 5 more]; SLC9A7 [PMID 8815811, 11279194, 12750889, 12759754, 12811560, 15522866]; SLC9A8 [PMID 8815811, 11279194, 12750889, 12759754, 12811560, 15522866].
SLC20A1 catalyses a step that precedes the step catalysed by ATP1A1 [PMID 2078500, 2430951, 2477373, 2559024, 2838329, 8041748 and 28 more]; ATP1A2 [PMID 2078500, 2430951, 2477373, 2559024, 2838329, 8041748 and 28 more]; ATP1A3 [PMID 2078500, 2430951, 2477373, 2559024, 2838329, 8041748 and 28 more]; ATP1A4 [PMID 2078500, 2430951, 2477373, 2559024, 2838329, 8041748 and 28 more]; ATP1B1 [PMID 2078500, 2430951, 2477373, 2559024, 2838329, 8041748 and 28 more]; ATP1B2 [PMID 2078500, 2430951, 2477373, 2559024, 2838329, 8041748 and 28 more]; ATP1B3 [PMID 2078500, 2430951, 2477373, 2559024, 2838329, 8041748 and 28 more]; ATP1B4 [PMID 8815811, 8833915, 9159180, 10456317, 12750889, 12759754 and 1 more]; CLTRN [PMID 8815811, 12750889, 12759754, 12811560, 15632147, 18195088 and 3 more]; RRM1 [PMID 1324004, 2206910, 8815811, 12719981, 12750889, 12759754 and 6 more]; RRM2 [PMID 1324004, 2206910, 8815811, 12719981, 12750889, 12759754 and 6 more]; RRM2B [PMID 1324004, 2206910, 8815811, 12719981, 12750889, 12759754 and 6 more]; SLC10A2 [PMID 6469982, 7592981, 8132774, 8815811, 9109432, 12750889 and 4 more]; SLC12A1 [PMID 7629105, 8640224, 8815811, 10617769, 12657561, 12739168 and 3 more]; SLC12A3 [PMID 8528245, 8670281, 8812482, 8815811, 12739168, 12750889 and 2 more]; SLC13A1 [PMID 8815811, 10811962, 11161786, 12750889, 12759754, 12811560]; SLC13A2 [PMID 8815811, 8946005, 8967342, 12177002, 12445824, 12750889 and 2 more]; SLC13A3 [PMID 8815811, 10099705, 10794676, 12750889, 12759754, 12811560]; SLC13A4 [PMID 8815811, 10535998, 12750889, 12759754, 12811560, 15607730]; SLC13A5 [PMID 8815811, 8946005, 8967342, 12177002, 12445824, 12750889 and 2 more]; SLC1A1 [PMID 8815811, 12750889, 12759754, 12811560, 14530974]; SLC1A2 [PMID 8815811, 12750889, 12759754, 12811560, 14530974]; SLC1A4 [PMID 8815811, 11824937, 12750889, 12759754, 12811560, 14502423 and 1 more]; SLC1A5 [PMID 8815811, 12750889, 12759754, 12811560, 14530974]; SLC1A6 [PMID 8815811, 12750889, 12759754, 12811560, 14530974].
SLC20A1 catalyses a step that precedes the step catalysed by SLC1A7 [PMID 8815811, 12750889, 12759754, 12811560, 14530974]; SLC22A5 [PMID 8815811, 10747860, 10891391, 10930503, 11133652, 11325958 and 5 more]; SLC23A1 [PMID 8815811, 10471399, 10556483, 10556521, 10631088, 11396616 and 6 more]; SLC24A2 [PMID 8041748, 8815811, 9478004, 10484410, 10662833, 11294880 and 6 more]; SLC24A3 [PMID 8041748, 8815811, 9478004, 10484410, 10662833, 11294880 and 6 more]; SLC25A20 [PMID 8815811, 10823827, 12750889, 12759754, 12811560]; SLC27A2 [PMID 8815811, 10479480, 12750889, 12759754, 12811560, 12856180 and 1 more]; SLC27A3 [PMID 8815811, 9878842, 12750889, 12759754, 12811560, 12856180 and 1 more]; SLC27A4 [PMID 8815811, 9878842, 12750889, 12759754, 12811560, 12856180 and 1 more]; SLC27A5 [PMID 8815811, 10479480, 12750889, 12759754, 12811560, 12856180 and 1 more]; SLC28A2 [PMID 8815811, 12750889, 12759754, 12811560, 12856181]; SLC28A3 [PMID 8815811, 12750889, 12759754, 12811560, 12856181]; SLC38A1 [PMID 1348489, 1376926, 7534987, 8815811, 8954799, 10391915 and 13 more]; SLC38A2 [PMID 1348489, 7534987, 8815811, 8954799, 10747860, 10891391 and 11 more]; SLC38A3 [PMID 8815811, 10823827, 12750889, 12759754, 12811560, 12845534 and 1 more]; SLC38A4 [PMID 1348489, 1376926, 7534987, 8815811, 8954799, 10391915 and 13 more]; SLC38A5 [PMID 8815811, 10823827, 12750889, 12759754, 12811560, 12845534 and 1 more]; SLC3A1 [PMID 8815811, 12750889, 12759754, 12811560, 14770310]; SLC3A2 [PMID 1348489, 1376926, 7534987, 8815811, 8954799, 10391915 and 13 more]; SLC4A10 [PMID 8815811, 12750889, 12759754, 12811560, 14722772]; SLC4A7 [PMID 2078500, 8288239, 8302848, 8327470, 8815811, 9235899 and 22 more]; SLC4A8 [PMID 8815811, 12750889, 12759754, 12811560, 14722772]; SLC5A1 [PMID 1372904, 2490366, 7537337, 7789985, 8063771, 8559252 and 14 more]; SLC5A10 [PMID 1372904, 1415574, 7537337, 7789985, 8282810, 8815811 and 7 more]; SLC5A11 [PMID 1372904, 7537337, 7789985, 8815811, 12039040, 12133831 and 5 more].
SLC20A1 catalyses a step that precedes the step catalysed by SLC5A12 [PMID 1372904, 1415574, 7537337, 7789985, 8282810, 8815811 and 7 more]; SLC5A2 [PMID 1372904, 1415574, 7537337, 7789985, 8282810, 8815811 and 7 more]; SLC5A3 [PMID 1372904, 1415574, 2490366, 7537337, 7789985, 8063771 and 18 more]; SLC5A5 [PMID 1372904, 2490366, 7537337, 7789985, 8063771, 8559252 and 12 more]; SLC5A7 [PMID 8815811, 11027560, 11068039, 12675135, 12750889, 12759754 and 1 more]; SLC5A9 [PMID 1372904, 1415574, 7537337, 7789985, 8282810, 8815811 and 8 more]; SLC6A1 [PMID 8815811, 12719981, 12750889, 12759754, 12811560]; SLC6A11 [PMID 8815811, 12719981, 12750889, 12759754, 12811560]; SLC6A12 [PMID 8815811, 12719981, 12750889, 12759754, 12811560]; SLC6A13 [PMID 8815811, 12719981, 12750889, 12759754, 12811560]; SLC6A14 [PMID 1348489, 1376926, 7534987, 8815811, 8954799, 10391915 and 16 more]; SLC6A2 [PMID 8815811, 12719981, 12750889, 12759754, 12811560]; SLC6A20 [PMID 8815811, 12750889, 12759754, 12811560, 15632147, 18195088 and 3 more]; SLC6A3 [PMID 8815811, 12719981, 12750889, 12759754, 12811560]; SLC6A4 [PMID 8815811, 12719981, 12750889, 12759754, 12811560]; SLC6A5 [PMID 8815811, 12719981, 12750889, 12759754, 12811560]; SLC6A6 [PMID 1324004, 2206910, 8010975, 8815811, 12719981, 12750889 and 6 more]; SLC6A7 [PMID 8815811, 12719981, 12750889, 12759754, 12811560]; SLC6A8 [PMID 8815811, 12719981, 12750889, 12759754, 12811560]; SLC7A1 [PMID 1348489, 1376926, 7534987, 8815811, 8954799, 10391915 and 13 more]; SLC7A2 [PMID 1348489, 1376926, 7534987, 8815811, 8954799, 10391915 and 13 more]; SLC7A3 [PMID 1348489, 1376926, 7534987, 8815811, 8954799, 10391915 and 13 more]; SLC7A5 [PMID 8815811, 12750889, 12759754, 12811560, 14770309, 14770310]; SLC7A6 [PMID 8815811, 11546643, 12750889, 12759754, 12811560, 14770309 and 2 more]; SLC7A7 [PMID 8815811, 11546643, 12750889, 12759754, 12811560, 14770310 and 1 more].
SLC20A1 catalyses a step that precedes the step catalysed by SLC8A2 [PMID 2484986, 8041748, 8815811, 12406570, 12750889, 12759754 and 2 more]; SLC9A1 [PMID 2536298, 2581505, 7631746, 7759094, 8199403, 8595899 and 7 more]; SLC9A2 [PMID 2536298, 2581505, 7631746, 7759094, 8199403, 8595899 and 7 more]; SLC9A3 [PMID 2536298, 2581505, 7631746, 7759094, 8199403, 8595899 and 7 more]; SLC9A4 [PMID 2536298, 2581505, 7631746, 7759094, 8199403, 8595899 and 7 more]; SLC9A7 [PMID 2078500, 8288239, 8302848, 8327470, 8815811, 10198426 and 13 more]; SLC9A8 [PMID 2078500, 8288239, 8302848, 8327470, 8815811, 10198426 and 12 more].
SLC20A1 controls transport of the chemical Sodium [PMID 8815811, 12750889, 12759754, 12811560].